Organism: Danio rerio
Source: miRTarBase
Content: experimentally tested microRNA to target interactions; genes are those of the organism named

Repressed targets with strong evidence (1):
- smo (smoothened, frizzled class receptor): GFP reporter assay, Western blot; PMID 23755189

microRNA: dre-miR-30e-5p
